Compound: 1-Amino-1-deoxy-scyllo-inositol 4-phosphate
KEGG compound C01283
Also called: scyllo-Inosamine 4-phosphate

## Properties
* Formula: C6H14NO8P
* Exact mass: 259.0457
* Mol weight: 259.15

## Reactions
* ATP + 1-Amino-1-deoxy-scyllo-inositol <=> ADP + 1-Amino-1-deoxy-scyllo-inositol 4-phosphate (R03384, EC 2.7.1.65)
* L-Arginine + 1-Amino-1-deoxy-scyllo-inositol 4-phosphate <=> L-Ornithine + 1-Guanidino-1-deoxy-scyllo-inositol 4-phosphate (R03477, EC 2.1.4.2)

## Pathways
* Streptomycin biosynthesis (map00521)
* Biosynthesis of secondary metabolites (map01110)

## Cross-references
* PubChem: 4502
* ChEBI: 17928
* J-GLOBAL: J995.833I
